6-deisopropylatrazine
Homo sapiens, Comparative Toxicogenomics Database, MeSH C027880

6-deisopropylatrazine binds to protein:
- ESR1 (PMID 8858116)

6-deisopropylatrazine results in decreased activity of protein:
- PDE4A (PMID 21251949)

6-deisopropylatrazine affects the activity of protein:
- PDE5A (PMID 21251949)

Interactions in context:
- 6-deisopropylatrazine inhibits the reaction [Estradiol binds to and results in increased activity of ESR1 protein] (PMID 8858116)
